VPS52
Organism: Homo sapiens
Identifier: Q8N1B4
Protein name: Vacuolar protein sorting-associated protein 52 homolog

Regulation collected from pathway and interaction resources:
RNF41 (E3 ubiquitin-protein ligase NRDP1) inhibits VPS52 [HINT, HuRI, IntAct, SIGNOR; PMID 27803151, 28542518, 28973533, 33961781, 25416956, 32296183]
AR (Androgen receptor) induces transcription of VPS52 [ExTRI, HTRIdb; PMID 16949732, 20610535]
FOXP3 (Forkhead box protein P3) regulates transcription of VPS52 [HTRIdb; PMID 20554955]
Binding partners, no direction known: AIRIM [HuRI, IntAct; PMID 25416956, 32296183]; ATP6V1D [HuRI, IntAct; PMID 25416956, 32296183]; DDX6 [HuRI, IntAct; PMID 25416956, 32296183]; EPM2AIP1 [HuRI, IntAct; PMID 25416956, 32296183]; GOLGA1 [HuRI, IntAct; PMID 25416956, 32296183]; MFAP1 [HuRI, IntAct; PMID 25416956, 32296183]; PPP1R18 [HuRI, IntAct; PMID 25416956, 32296183]; TBC1D22B [HuRI, IntAct; PMID 25416956, 29892012, 32296183]; TRAF6 [HuRI, IntAct; PMID 25416956, 32296183]; TSSK3 [HuRI, IntAct; PMID 25416956, 32296183]; TSTD2 [HuRI, IntAct; PMID 25416956, 32296183]; TXLNA [HINT, HuRI, IntAct; PMID 33961781, 25416956, 32296183]; TXN2 [HuRI, IntAct; PMID 25416956, 32296183]; USP2 [HuRI, IntAct; PMID 25416956, 32296183]; VPS28 [HINT, IntAct; PMID 26871637, 21516116]; VPS50 [HINT, IntAct; PMID 25799061, 26496610, 33961781]; VPS51 [HINT, IntAct, Lit-BM-17; PMID 20685960, 23932592]; VPS53 [HINT, HPRD; PMID 20685960, 28542518, 15878329]; WTAP [HuRI, IntAct; PMID 25416956, 32296183]

Intercellular roles and location: intracellular